conserved hypothetical protein (PA1154)

Organism: Pseudomonas aeruginosa PAO1
Location: Unknown
General function: transposition, DNA-mediated
Specific function: DNA binding, transposase activity

Gene Ontology:
Function: DNA binding; transposase activity
Process: transposition, DNA-mediated